Pb2+
Type: inorganic

Targets:
1. ASIC1 [ASIC1] (channel blocker, non-selective; pIC50 5.8; human; ASIC1b)
2. ASIC1 [ASIC1] (channel blocker, non-selective; pIC50 5.4; human; ASIC1a; PMID 16319075)
3. Cav1.2 [CACNA1C] (channel blocker, antagonist; pIC50 6.4; human; PMID 12435810)
4. Cav2.2 [CACNA1B] (channel blocker, antagonist; pIC50 5.9; human; PMID 12435810)
5. Cav2.3 [CACNA1E] (channel blocker, antagonist; pIC50 7.0; human; PMID 12435810)
6. TRPC5 [TRPC5] (activator, non-selective; human)